Organism: Homo sapiens
Category: Drug Action

Compounds and other labels in the diagram
Methadone

Pathway: Methadone Drug Metabolism Action Pathway (PW144459)